Pathway figure: Therapeutic strategies have been developed to target various steps in the PI3K/AKT/mTOR pathway, thereby blocking cell proliferation, growth and survival
Paper: Alpelisib in the Treatment of Breast Cancer: A Short Review on the Emerging Clinical Data. Avan J Armaghani, et al. Breast Cancer (Dove Med Press). 2020;12:251-258. PMC7680678, F1
Possible Homo sapiens genes, matched automatically to the figure's text: EGFR, PTEN, MTOR
